The Import Subunit A of the Insecticidal Toxin Complex (ITC-A) Family (TC 1.C.107)
============================================================

Transporter Classification Database family. Class 1: Channels/Pores; subclass 1.C: Pore-Forming Toxins (Proteins and Peptides).

Toxin complex (Tc) proteins comprise a class of molecules, first identified in the nematode-associated bacterium Photorhabdus luminescens. Toxin complex (Tc) proteins characteristically belong to one of three distinct classes with at least one subunit from each of the three classes combining to form a complex with potent insecticidal activity. The Tc classes have been designated A, B, and C, and the P. luminescens Tc proteins can thus be classified as either TcA-like (TcaA1, TcaB1, TcbA, TccA and TcdA1), TcB-like (TcaC1 and TcdB1), or TcC-like (TccC1 and TccC2) (Bedford and Clarke 2009). Genes encoding Tc-like proteins have subsequently been identified in many insect-active bacteria including Serratia entomophila (tcA, sepA; tcB, sepB; tcC, sepC) (Wysocka et al. 2006) and the nematode-associated bacterium Xenorhabdus nematophila (tcA, xptA1, xptA2; tcB, xptC1; tcC, xptB1) (Deng et al. 2010), while the completion of bacterial genome sequencing projects such as Yersinia pestis C092 (Sanchez et al. 2010) and Pseudomonas syringae pv. tomato DC3000 (Hong et al. 2010) has revealed the presence of additional putative insecticidal tc genes. TcA is a determinant of target host range.

TcA of an insecticidal X. nematophila Tc binds to solubilized insect midgut brush border membranes (Nishida et al. 2009). TcC-like proteins are thought to represent the main toxin components of the Tc family (Wysocka et al., 2006). Two P. luminescens TcC-like toxins, TccC3 and TccC5, trigger ADP ribosylation and RhoA GTPase activation.

A model for Tc-induced toxicity has been proposed in which the TcA component selectively makes contact with the target cell wall, following which the TcC components are internalised to the cytosol (Gonsalvez et al. 2006). The structure of the oligomeric TcA-like X. nematophila protein XptA1 was solved in the absence of its TcB and TcC partners at moderate resolution (Nishida et al., 2009). The structure revealed a tetrameric cage-like assembly, proposed to encapsulate the TcB and TcC components (Landsberg et al. 2011).

Photorhabdus luminescens is an insect pathogenic bacterium that is symbiotic with entomopathogenic nematodes. On invasion of insect larvae, P. luminescens is released from the nematodes and kills the insect through the action of a variety of virulence factors including large tripartite ABC-type toxin complexes (Tcs). Tcs are typically composed of TcA, TcB and TcC proteins and are biologically active only when complete. Functioning as ADP-ribosyltransferases, TcC proteins were identified as the actual functional components that induce actin-clustering, defects in phagocytosis and cell death. Translocation of TcC into the cell is mediated by the TcA and TcB components. Gatsogiannis et al. (2013) showed that TcA in (TcdA1) forms a transmembrane pore. Its structures in the prepore and pore states were determined by cryoelectron microscopy. They found that the TcdA1 prepore assembles as a pentamer forming an α-helical, vuvuzela-shaped channel less than 1.5 nanometres in diameter, surrounded by a large outer shell. Membrane insertion is triggered not only at low pH as expected, but also at high pH, explaining Tc action directly through the midgut of insects. Comparisons with structures of the TcdA1 pore inserted into a membrane and in complex with TcdB2 and TccC3 revealed large conformational changes during membrane insertion suggesting a novel syringe-like mechanism of protein translocation. These results demonstrated how ABC-type toxin complexes bridge a membrane to insert their lethal components into the cytoplasm of the host cell. The proposed mechanism may be characteristic of the whole ABC-type toxin family.

Using electron cryomicroscopy, Gatsogiannis et al. 2016 determined the structure of TcdA1 from Photorhabdus luminescens embedded in lipid nanodiscs. The new structure, compared with the previous structure of TcdA1 in the prepore state, shows that the transmembrane helices rearrange in the membrane and open the initially closed pore. However, the helices do not span the complete membrane; instead, the loops connecting the helices form the rim of the funnel. Lipid head groups reach into the space between the loops and consequently stabilize the pore conformation. The linker domain is folded and packed into a pocket formed by the other domains of the toxin, thereby considerably contributing to stabilization of the pore state.

Homologues of the B and C subunits are found in diverse bacterial pathogens, including Burkholderia and Pseudomonas, suggesting that these toxins are important in a range of different hosts, including man (Yang and Waterfield 2013). TccC3 ADP-ribosylates actin at Thr148 promoting polymerization and aggregation of intracellular F-actin, leading to inhibition of several cellular functions, such as phagocytosis (Lang et al. 2016).

The high-resolution structures of a TcA subunit in its prepore and pore state and of a complete 1.7 megadalton Tc complex have been solved (Meusch et al. 2014). The structures reveal that in addition to a translocation channel, TcA forms four receptor-binding sites and a neuraminidase-like region, which are important for its host specificity. pH-induced opening of the shell releases an entropic spring that drives the injection of the TcA channel into the membrane. Binding of TcB/TcC to TcA opens a gate formed by a six-bladed β-propeller and results in a continuous protein translocation channel, whose architecture and properties suggest a novel mode of protein unfolding and translocation (Meusch et al. 2014).

The generalized reaction catalyzed by TcTCs is:

Toxin protein and small molecules (out) → Toxin protein and small molecules (in)